MNXR171853: reaction in the MetaNetX namespace

Reaction: a 2'-O-methyladenosine in U2 snRNA (MNXM1091217) + S-adenosyl-L-methionine (MNXM1363767) = an N(6)-methyl-2'-O-methyladenosine in U2 snRNA (MNXM1091218) + S-adenosyl-L-homocysteine (MNXM1102167)
Not balanced or not checked.
Compounds:
- a 2'-O-methyladenosine in U2 snRNA (MNXM1091217; rheaG:16150)
- S-adenosyl-L-methionine (MNXM1363767; chebi:59789), C15H23N6O5S, charge 1, SMILES C[S+](CC[C@H]([NH3+])C(=O)[O-])C[C@H]1O[C@@H](N2C=NC3=C2N=CN=C3N)[C@H](O)[C@@H]1O
- an N(6)-methyl-2'-O-methyladenosine in U2 snRNA (MNXM1091218; rheaG:16151)
- S-adenosyl-L-homocysteine (MNXM1102167; chebi:57856), C14H20N6O5S, charge 0, SMILES NC1=NC=NC2=C1N=CN2[C@@H]1O[C@H](CSCC[C@H]([NH3+])C(=O)[O-])[C@@H](O)[C@H]1O

The same reaction in each source database:
- Rhea 62672: a 2'-O-methyladenosine in U2 snRNA + S-adenosyl-L-methionine = an N(6)-methyl-2'-O-methyladenosine in U2 snRNA + S-adenosyl-L-homocysteine + H(+)
